Text mining of the figure suggests these Homo sapiens genes: IRF6, ATP8A2, MYD88, IL6, NFKB1, TNF, CHUK, IKBKB, IKBKG, IKBKE, TBK1, AN, LARGE1

Caption: Mechanisms by which artificial sweeteners affect breast cancer risk via the gut microbiome. Artificial sweeteners affect the composition of the intestinal microbiome, resulting in a decrease in beneficial bacteria and an increase in harmful bacteria, thereby reducing the production of SCFAs. The reduction in SCFAs triggers intestinal inflammation, impaired intestinal barrier function, and increased intestinal permeability, causing endotoxins (such as LPSs) to enter the blood and trigger a systemic inflammatory response. The LPS-TLR4-NF-κB signaling pathway represents an inflammatory cascade activated by LPSs released from pathogenic gut bacteria. Upon binding to TLR4, LPSs triggers the MyD88-dependent pathway, leading to the activation of NF-κB signaling, which subsequently induces the expression of pro-inflammatory cytokines such as IL-6 and TNF-α. This chronic inflammatory response is closely associated with the initiation and progression of breast cancer
Paper: Research Progress on the Relationship Between Artificial Sweeteners and Breast Cancer. Xianqiang Yu, et al. Biomedicines. 2024 Dec;12(12). PMC11673533, F2
Pathway figure: Mechanisms by which artificial sweeteners affect breast cancer risk via the gut microbiome
